Target: ARMCX1
Organism: Homo sapiens
Identifier: Q9P291
Protein name: Armadillo repeat-containing X-linked protein 1

Regulation collected from pathway and interaction resources:
CREB1 (Cyclic AMP-responsive element-binding protein 1) induces transcription of ARMCX1 [ExTRI, GEREDB, NTNU.Curated; PMID 20398052]
Binding partners, no direction known: ZBTB8A [HuRI, IntAct; PMID 25416956, 32296183]

Intercellular roles and location: intracellular, transmembrane, transmembrane predicted